Curated chemical-gene interactions, Comparative Toxicogenomics Database
Organism: organism not stated

The compound results in increased secretion of protein:
- S100B (PMID 12480124)

Interactions in context:
- the compound binds to and results in increased activity of HTR1A protein (PMID 12398907, 2250574, 8041492)

Compound: ipsapirone (MeSH C043077)
